SynGO synapse annotation of shi
Organism: Drosophila melanogaster
Type: Gene Ontology causal activity model
Rationale: To test whether dynamin affects activity-dependent neuropeptide release at the Drosophila NMJ, GFP-tagged prepro-Drosophila insulin-like peptide 2 (Dilp2) was expressed in wild-type (WT) animals and the temperature-sensitive dynamin mutant shits1. Release at the larval neuromuscular junction was evoked by tetanic nerve stimulation (70 Hz, 1 min) at 22°C (i.e., a permissive temperature) or after heating to 30°C to acutely inactivate shits1 Figure 1 A and B: Temperature change did not affect synaptic neuropeptide release in WT animals. Figure 1 C and D: Temperature-dependent dynamin inhibition halved activity-evoked peptide release. Temperature-dependent dynamin inhibition does not affect presynaptic Ca2+ responses to activity (Macleod et al., 2004). Therefore, at a native synapse, dynamin directly enhances activity-evoked peptide release.. Experimental description: GFP-expressing male larva (i.e., shits1/y; Ok6-GAL4 UAS-Dilp2-GFP/+) were used for confocal imaging of boutons, which was performed at 22°C or after heating to 30°C. Dynamin inhibition at the elevated temperature in these flies was verified by the block of depolarization-evoked FM4-64 (Molecular Probes, Eugene, OR) uptake into SSVs (Ramaswami et al., 1994).
Gene products: shi

Annotated activities:
1. activity of shi [knockout, wide-field fluorescence microscopy: PMID 25904335]
   part of: presynaptic dense core vesicle exocytosis (occurs in neuromuscular junction) [PMID 25904335]